Pathway: ppGpp biosynthesis
Organism: Escherichia coli (strain SE11)

Class: Purine metabolism

Sub-pathway: ppGpp from GTP
Step 2 of 2: Guanosine-5'-triphosphate,3'-diphosphate pyrophosphatase, gene gppA (ECSE_4061), UniProt B6I4B5, EC 3.6.1.40
  guanosine 3'-diphosphate 5'-triphosphate + H2O = guanosine 3',5'-bis(diphosphate) + phosphate + H(+) [RHEA:13073]
  Function: Catalyzes the conversion of pppGpp to ppGpp. Guanosine pentaphosphate (pppGpp) is a cytoplasmic signaling molecule which together with ppGpp controls the 'stringent response', an adaptive process that allows bacteria to respond to amino acid starvation, resulting in the coordinated regulation of numerous cellular activities.
  Evidence for the pathway: by sequence model
